Organism: Mycobacterium leprae (strain Br4923)

Sub-pathway: L-glutamate 5-semialdehyde from L-glutamate
Step 1 of 2: Glutamate 5-kinase, gene proB (MLBr01464), UniProt B8ZRN2, EC 2.7.2.11
  L-glutamate + ATP = L-glutamyl 5-phosphate + ADP [RHEA:14877]
  Location: Cytoplasm
  Evidence for the pathway: by sequence model
Step 2 of 2: Gamma-glutamyl phosphate reductase, gene proA (MLBr01458), UniProt B8ZRN0, EC 1.2.1.41
  L-glutamate 5-semialdehyde + phosphate + NADP(+) = L-glutamyl 5-phosphate + NADPH + H(+) [RHEA:19541]
  Location: Cytoplasm
  Evidence for the pathway: by sequence model

Pathway: L-proline biosynthesis (amino-acid biosynthesis) in Mycobacterium leprae (strain Br4923).
